# Familial Motor Neuron Disease
Organism: Homo sapiens
Source: DisGeNet, disease

Members (4):
- PNPLA6, PRDX3, SOD1, VIM